A compound

## Properties
* Formula: C22H34O3
* Exact mass: 346.2508
* Mol weight: 346.50

## Reactions
* Taxa-4(20),11(12)-dien-5alpha-yl acetate + [Reduced NADPH---hemoprotein reductase] + Oxygen <=> this compound + [Oxidized NADPH---hemoprotein reductase] + H2O (R06309, EC 1.14.14.105)
* this compound <=> Baccatin III (R06319)
* this compound + Oxygen + NADPH + H+ <=> 10beta,14beta-Dihydroxytaxa-4(20),11-dien-5alpha-yl acetate + NADP+ + H2O (R09867, EC 1.14.13.146)

## Pathways
* Diterpenoid biosynthesis (map00904)
* Biosynthesis of secondary metabolites (map01110)

## Classification
* Lipids > PR  Prenol lipids > PR01 Isoprenoids > PR0104 C20 isoprenoids (diterpenes) > PR010439 Taxane and Abeotaxane diterpenoids

Name of this compound: Taxa-4(20),11(12)-dien-5alpha-acetoxy-10beta-ol
KEGG compound C11898
Also called: 10beta-Hydroxytaxa-4(20),11-dien-5alpha-yl acetate; 5alpha-Acetoxytaxa-4(20),11(12)-dien-10beta-ol

## Cross-references
* CAS: 337515-55-6
* PubChem: 14060
* LIPIDMAPS: LMPR0104390006
* NIKKAJI: J1.788.047K
